Class B acid phosphatase (aphA, b4055, UniProt P0AE22)

Organism: Escherichia coli K-12 MG1655
EC: 3.1.3.2
Location: Periplasm (Potential)
General function: Involved in acid phosphatase activity
Specific function: Dephosphorylates several organic phosphomonoesters and catalyzes the transfer of low-energy phosphate groups from phosphomonoesters to hydroxyl groups of various organic compounds. Preferentially acts on aryl phosphoesters. Might function as a broad-spectrum dephosphorylating enzyme able to scavenge both 3'- and 5'-nucleotides and also additional organic phosphomonoesters

Reactions
Water + Inosinic acid => Inosine + Phosphate (PMID 21988831)
dCMP + Water => Deoxycytidine + Phosphate (PMID 21988831)
dUMP + Water => Deoxyuridine + Phosphate (PMID 21988831)
DIMP + Water => Deoxyinosine + Phosphate (PMID 21988831)
A phosphate monoester + Water => an alcohol + Inorganic phosphate

Pathways
1,4-Dichlorobenzene degradation (ec00627); Microbial metabolism in diverse environments (ec01120); Riboflavin metabolism (ec00740); gamma-Hexachlorocyclohexane degradation (ec00361)

Metabolites
2'-Deoxyguanosine 5'-monophosphate; 4-Nitrophenol; 5-Thymidylic acid; Adenosine; Adenosine monophosphate; Cytidine; Cytidine monophosphate; D-Ribose-5-phosphate; dCMP; Deoxyadenosine; Deoxyadenosine monophosphate; Deoxycytidine; Deoxyguanosine; Deoxyinosine; Deoxyuridine; DIMP; dUMP; Flavin Mononucleotide; Glycerol; Glycerol 2-phosphate; Guanosine; Guanosine monophosphate; Inorganic phosphate; Inosine; Inosinic acid; L-Serine; L-Threonine; L-Threonine O-3-phosphate; L-Tyrosine; Phosphate; Phosphoserine; Phosphotyrosine; Riboflavin; Ribose; Thymidine; Uridine; Uridine 5'-monophosphate; Water; Xanthosine; Xanthylic acid

Gene Ontology
Component: cell part; outer membrane-bounded periplasmic space; periplasmic space
Function: acid phosphatase activity; catalytic activity; hydrolase activity; hydrolase activity, acting on ester bonds; phosphatase activity; phosphoric ester hydrolase activity

References
PMID 8265357, PMID 9278503, PMID 14687572, PMID 16738553, PMID 9298646, PMID 9011040